Caption: Cholesterol synthesis in the brain. Acetyl CoA and acetoacetyl CoA combine to form HMG CoA. The conversion of HMG CoA to mevalonate by HMG CoA reductase is the main regulatory step in the overall pathway. Statins are inhibitors of HMG CoA reductase and inhibit the cholesterol biosynthesis pathway.
Paper: Cardiovascular Dementia - A Different Perspective. Udhaya Kumari, et al. Open Biochem J. 2010;4:29-52. PMC2864432, F7
Pathway figure: Cholesterol synthesis in the brain
